Nr4a1 (MGI:MGI:1352454)
GO-CAM causal activity model. Organism: Mus musculus.

Annotated activities:
- Nr4a1 has DNA-binding transcription activator activity, RNA polymerase II-specific [direct assay: PMID 9155013]
- Nr4a1 has identical protein binding; input Nr4a1 [physical interaction: PMID 18388149]
- Nr4a1 acts causally upstream of or within positive regulation of transcription by RNA polymerase II (input Cyp17a1) [direct assay: PMID 15155786]
- Nr4a1 acts causally upstream of or within obsolete cellular response to organic substance [direct assay: PMID 21357543]
- Nr4a1 acts causally upstream of or within skeletal muscle cell differentiation [mutant phenotype: PMID 22147266]
- Nr4a1 acts causally upstream of or within positive regulation of transcription by RNA polymerase II [genetic interaction, sequence orthology: GO_REF:0000008, PMID 15155786]
- Nr4a1 acts causally upstream of or within positive regulation of transcription by RNA polymerase II (occurs in metanephros; input Bpifa2) [mutant phenotype: PMID 28775000]
- Nr4a1 acts causally upstream of or within positive regulation of DNA-templated transcription [direct assay: PMID 8961274]
- Nr4a1 acts causally upstream of or within positive regulation of apoptotic process [direct assay: PMID 14657025]
- Nr4a1 acts causally upstream of or within obsolete negative regulation of cysteine-type endopeptidase activity [direct assay: PMID 12815108]
- Nr4a1 acts causally upstream of or within obsolete response to inorganic substance [sequence orthology: PMID 1491694]
- Nr4a1 acts causally upstream of or within apoptotic process [mutant phenotype: PMID 17434920]
- Nr4a1 has protein binding [physical interaction: PMID 8961274]
- Nr4a1 has protein binding; input Ncoa1 [physical interaction: PMID 15155786]
- Nr4a1 has protein binding; input Nr4a2 [physical interaction: PMID 10523643]
- Nr4a1 has protein binding; input Nr0b1 [physical interaction: PMID 15155786]
- Nr4a1 has protein binding; input Rb1 [physical interaction: PMID 15701640]
- Nr4a1 has sequence-specific DNA binding [direct assay: PMID 8961274]
Other statements:
- Nr4a1 (located in nucleus) [direct assay: PMID 12815108]
- Nr4a1 (part of transcription regulator complex) [direct assay: PMID 9155013]